Organism: Mus musculus

Ligands in cell-cell communication lists:
1. Hdgf (Hepatoma-derived growth factor): listed by Yuzwa 2016
2. Liothyronine: listed by MEBOCOST; metabolite nuclear receptor
3. T3 (made or released through Dio3+Tg): listed by CellChatDB v2; Triiodothyronine signalling; non-protein signaling
4. Thyroxine: listed by MEBOCOST; metabolite nuclear receptor

Receptor: Thra
Protein name: Thyroid hormone receptor alpha